Ortholog: mitogen-activated protein kinase kinase kinase kinase 5
KEGG ortholog K08833
Symbol: MAP4K5, KHS1
EC: 2.7.11.1

## Functional classification
KEGG Orthology (KO) > Brite Hierarchies > Protein families: metabolism > Protein kinases
Enzymes > 2. Transferases > 2.7  Transferring phosphorus-containing groups > 2.7.11  Protein-serine/threonine kinases > 2.7.11.1  non-specific serine/threonine protein kinase
Protein kinases > Serine/threonine kinases: STE group > STE20 family

## Genes in model organisms
Homo sapiens (human): MAP4K5
Mus musculus (house mouse): Map4k5
Drosophila melanogaster (fruit fly): hppy
Caenorhabditis elegans (nematode): gck-2
Rattus norvegicus (rat): Map4k5
Danio rerio (zebrafish): map4k5

## References
Tung RM and Blenis J. A novel human SPS1/STE20 homologue, KHS, activates Jun N-terminal kinase. Oncogene 14:653-9 (1997) PMID:9038372
